Curated chemical-gene interactions, Comparative Toxicogenomics Database
Organism: Mus musculus

Effects on cell and tissue processes:
- adamantylcarbonyl-arginyl-phenylalaninamide inhibits the reaction [the compound promotes the reaction [VDPVNFKLLSH-OH results in decreased behavioral response to pain]], in Tail (PMID 26472125)
- the compound promotes the reaction [VDPVNFKLLSH-OH results in decreased behavioral response to pain], in Tail (PMID 26472125)

Compound: dNPA peptide (MeSH C000611306)
